KAT7 (lysine acetyltransferase 7)
Homo sapiens, PhosphoSitePlus regulatory sites

Protein type: ACETYLTRANSFERASE; Acetyltransferase; EC 2.3.1.48; Nuclear receptor co-regulator; Transcription, coactivator/corepressor
UniProt: O95251

Modified sites with a known effect (9):
- S50 phosphorylation: TRSSARLsQSSQDSS | function: protein degradation; molecular association, regulation; ubiquitination | process: cell cycle regulation; cell growth, inhibited | protein binding: DDB2 (induced) | PMID 26572825
- S53 phosphorylation: SARLSQSsQDSSPVR | function: protein degradation; molecular association, regulation; ubiquitination | process: cell cycle regulation; cell growth, inhibited | protein binding: DDB2 (induced) | PMID 26572825
- S57 phosphorylation: SQSSQDSsPVRNLQS | process: cell cycle regulation; carcinogenesis, induced; apoptosis, inhibited; transcription, induced | PMID 18250300; 23188630
- T88 phosphorylation: QQQPTPVtPKKYPLR | process: cell growth, induced | note: increase in mammosphere formation | PMID 23955388
- T97 phosphorylation: KKYPLRQtRSSGSET | function: protein stabilization; acetylation; ubiquitination | process: cell growth, induced | note: inhibits ubiquitination mediated degradation; induces H4 acetylation | PMID 33014433; 34535630
- K155 ubiquitylation: SHDESIAkDMSLKDS | function: protein degradation | note: degraded during differentiation | PMID 32555450
- T331 phosphorylation: LRLQGQItEGSNMIK | function: protein stabilization; acetylation; ubiquitination | process: cell growth, induced | note: inhibits ubiquitination mediated degradation | PMID 33014433
- K338 ubiquitylation: TEGSNMIkTIAFGRY | domain zf-MYST | function: protein degradation; acetylation | process: cell growth, inhibited | note: H3K14 acetylation is reduced | PMID 23319590
- K576 ubiquitylation: KGKHLVLkRQDLIDE | function: protein degradation | note: degraded during differentiation | PMID 32555450
